Biotin biosynthesis in Xanthomonas campestris pv. campestris (strain B100)

Class: Cofactor biosynthesis

Member: 8-amino-7-oxononanoate synthase, gene bioF (xcc-b100_0415), UniProt B0RMR1, EC 2.3.1.47
  6-carboxyhexanoyl-[ACP] + L-alanine + H(+) = (8S)-8-amino-7-oxononanoate + holo-[ACP] + CO2 [RHEA:42288]
  Cofactors: pyridoxal 5'-phosphate
  Evidence for the pathway: by sequence model
Member: Pimeloyl-[acyl-carrier protein] methyl ester esterase, gene bioH (xcc-b100_0413), UniProt B0RMQ9, EC 3.1.1.85
  6-carboxyhexanoyl-[ACP] methyl ester + H2O = 6-carboxyhexanoyl-[ACP] + methanol + H(+) [RHEA:42700]
  Location: Cytoplasm
  Evidence for the pathway: by sequence model

Sub-pathway: biotin from 7,8-diaminononanoate
Step 1 of 2: ATP-dependent dethiobiotin synthetase BioD, gene bioD (xcc-b100_3763), UniProt B0RVN9, EC 6.3.3.3
  (7R,8S)-7,8-diammoniononanoate + CO2 + ATP = (4R,5S)-dethiobiotin + ADP + phosphate + 3 H(+) [RHEA:15805]
  Cofactors: Mg(2+)
  Location: Cytoplasm
  Function: Catalyzes a mechanistically unusual reaction, the ATP-dependent insertion of CO2 between the N7 and N8 nitrogen atoms of 7,8-diaminopelargonic acid (DAPA, also called 7,8-diammoniononanoate) to form a ureido ring.
  Evidence for the pathway: by sequence model
Step 2 of 2: Biotin synthase, gene bioB (xcc-b100_0416), UniProt B0RMR2, EC 2.8.1.6
  (4R,5S)-dethiobiotin + (sulfur carrier)-SH + 2 reduced [2Fe-2S]-[ferredoxin] + 2 S-adenosyl-L-methionine = (sulfur carrier)-H + biotin + 2 5'-deoxyadenosine + 2 L-methionine + 2 oxidized [2Fe-2S]-[ferredoxin] [RHEA:22060]
  Cofactors: [4Fe-4S] cluster, [2Fe-2S] cluster
  Evidence for the pathway: by sequence model
